SLC32A1 (Homo sapiens): relations recorded in Recon X
Pathway Commons derived these pairs by rule from the database's reactions. Any PMIDs belong to those reactions, and may not test the pair.

SLC32A1 catalyses a step that follows the step catalysed by ALDH1A1 [PMID 12586697, 12750892, 15383652]; ALDH1A2 [PMID 12586697, 12750892, 15383652]; ALDH1A3 [PMID 6884990, 12750892, 12810727, 15383652]; ALDH3A1 [PMID 6884990, 12750892, 12810727, 15383652]; ALDH3A2 [PMID 12586697, 12750892, 15383652]; ALDH3B1 [PMID 6884990, 12750892, 12810727, 15383652]; ALDH3B2 [PMID 6884990, 12750892, 12810727, 15383652]; ALDH7A1 [PMID 12586697, 12750892, 15383652]; ALDH9A1 [PMID 8786138, 10702312, 12586697, 12750892, 15383652]; ANPEP [PMID 12675513, 12750892, 15383652]; BAAT [PMID 11980911, 12750892, 15383652]; CNDP1 [PMID 4026801, 4919261, 6993048, 12473676, 12750892, 15383652 and 1 more]; CNDP2 [PMID 964683, 4074331, 4919261, 6993048, 12473676, 12750892 and 3 more]; DPEP1 [PMID 964683, 4074331, 6293969, 12750892, 15383652]; ENPP1 [PMID 3741411, 6884990, 10884298, 12239217, 12543708, 12750892 and 2 more]; GAD1 [PMID 1924293, 8088791, 10673368, 12750892, 14691540, 15383652 and 2 more]; GAD2 [PMID 1924293, 8088791, 10673368, 12750892, 14691540, 15383652 and 2 more]; GATM [PMID 8547310, 12750892, 15383652]; HACD1 [PMID 8602861, 8661012, 10395894, 10721716, 12750892, 15383652 and 1 more]; HACD2 [PMID 8602861, 8661012, 10395894, 10721716, 12750892, 15383652 and 1 more]; LAP3 [PMID 12675513, 12750892, 15383652]; NUDT12 [PMID 3741411, 6884990, 10884298, 12239217, 12543708, 12750892 and 2 more]; PEPD [PMID 2317925, 12750892, 14580160, 15383652, 15552267, 18340504]; SHMT1 [PMID 627563, 8505317, 8611185, 9038835, 12750892, 15383652]; SLC36A1 [PMID 11390972, 11959859, 12750892, 12809675, 15383652].
SLC32A1 catalyses a step that follows the step catalysed by SLC38A1 [PMID 10747860, 10891391, 10930503, 11325958, 11342143, 11414754 and 2 more]; SLC38A2 [PMID 10747860, 10891391, 10930503, 11325958, 11342143, 11414754 and 2 more]; SLC38A4 [PMID 10747860, 10891391, 10930503, 11325958, 11342143, 11414754 and 2 more]; SLC38A5 [PMID 12750892, 12845534, 15383652, 18195088]; SLC3A2 [PMID 10734121, 10863037, 12750892, 14770310, 15383652]; SLC6A1 [PMID 2387399, 7874447, 10973981, 12719981, 12750892, 15383652 and 1 more]; SLC6A11 [PMID 2387399, 7874447, 10973981, 12719981, 12750892, 15383652 and 1 more]; SLC6A12 [PMID 12719981, 12750892, 15383652]; SLC6A13 [PMID 2387399, 7874447, 10973981, 12719981, 12750892, 15383652 and 1 more]; SLC6A14 [PMID 10747860, 10891391, 10930503, 11325958, 11342143, 11414754 and 2 more]; SLC6A5 [PMID 12719981, 12750892, 15383652]; SLC6A6 [PMID 1324004, 2206910, 12750892, 15166008, 15383652, 16956961 and 2 more]; SLC7A10 [PMID 10734121, 10863037, 12750892, 14770310, 15383652]; SLC7A5 [PMID 12750892, 14770309, 14770310, 15383652]; SLC7A6 [PMID 12750892, 14770309, 14770310, 15383652]; SLC7A8 [PMID 10734121, 10863037, 12750892, 14770310, 15383652]; TPP1 [PMID 3293467, 4778946, 6746633, 7171621, 12750892, 15383652].
SLC32A1 catalyses a step that precedes the step catalysed by SLC38A1 [PMID 10747860, 10891391, 10930503, 11325958, 11342143, 11414754 and 2 more]; SLC38A2 [PMID 10747860, 10891391, 10930503, 11325958, 11342143, 11414754 and 2 more]; SLC38A4 [PMID 10747860, 10891391, 10930503, 11325958, 11342143, 11414754 and 2 more]; SLC38A5 [PMID 12750892, 12845534, 15383652, 18195088]; SLC3A2 [PMID 10734121, 10863037, 12750892, 14770310, 15383652]; SLC6A1 [PMID 2387399, 7874447, 10973981, 11017172, 12719981, 12750892 and 3 more]; SLC6A11 [PMID 2387399, 7874447, 10973981, 11017172, 12719981, 12750892 and 3 more]; SLC6A12 [PMID 12719981, 12750892, 15383652]; SLC6A13 [PMID 2387399, 7874447, 10973981, 11017172, 12719981, 12750892 and 3 more]; SLC6A14 [PMID 10747860, 10891391, 10930503, 11325958, 11342143, 11414754 and 2 more]; SLC6A5 [PMID 12719981, 12750892, 15383652]; SLC6A6 [PMID 1324004, 2206910, 12750892, 15166008, 15383652, 16956961 and 2 more]; SLC7A10 [PMID 10734121, 10863037, 12750892, 14770310, 15383652]; SLC7A5 [PMID 12750892, 14770309, 14770310, 15383652]; SLC7A6 [PMID 12750892, 14770309, 14770310, 15383652]; SLC7A8 [PMID 10734121, 10863037, 12750892, 14770310, 15383652].
SLC32A1 controls transport of the chemical 4-Aminobutanoate [PMID 12750892, 15383652]; beta-alanine [PMID 12750892, 15383652]; glycine [PMID 12750892, 15383652].